Alcam (MGI:MGI:1313266)
Organism: Mus musculus
Type: Gene Ontology causal activity model

Annotated activities:
- Alcam acts causally upstream of or within motor neuron axon guidance (occurs in motor neuron; occurs in vertebral axis musculature) [PMID 15345243]
- Alcam acts causally upstream of or within axon guidance (occurs in retina ganglion cell layer) [PMID 15345243]
- Alcam has protein binding; input Cd6 [PMID 9209500]
Other statements:
- Alcam (located in axon (part of spinal accessory motor neuron; part of future spinal cord)) [PMID 16267219]
- Alcam (located in axon (part of spinal cord; part of spinal accessory motor neuron)) [PMID 16267219]
- Alcam (located in external side of plasma membrane (part of B cell; part of spleen)) [PMID 9209500]
- Alcam (located in external side of plasma membrane (part of spleen; part of CD4-positive, alpha-beta T cell)) [PMID 9209500]
- Alcam (located in external side of plasma membrane (part of spleen; part of CD8-positive, alpha-beta T cell)) [PMID 9209500]
- Alcam (located in neuronal cell body (part of future spinal cord; part of spinal accessory motor neuron)) [PMID 16267219]
- Alcam (located in neuronal cell body (part of spinal accessory motor neuron; part of spinal cord)) [PMID 16267219]